MNXR147228: phosphatidylcholine 2-acylhydrolase

Reaction: (5Z,8Z,11Z,14Z)-eicosatetraenoate (MNXM1107770) + 1-Acyl-sn-glycero-3-phosphocholine (MNXM1107998) = phosphatidylcholine(1+) (MNXM726687) + H2O (WATER)
Not balanced or not checked.
Compounds:
- (5Z,8Z,11Z,14Z)-eicosatetraenoate (MNXM1107770; chebi:32395), C20H31O2, charge -1, SMILES CCCCC/C=C\C/C=C\C/C=C\C/C=C\CCCC(=O)[O-]
- 1-Acyl-sn-glycero-3-phosphocholine (MNXM1107998; keggC:C04230), C9H20NO7P*, charge 1, SMILES [*]C(=O)OCC(O)COP(=O)(O)OCC[N+](C)(C)C
- phosphatidylcholine(1+) (MNXM726687; chebi:49183), C10H19NO8P*2, charge 1, SMILES [*]C(=O)OCC(COP(=O)(O)OCC[N+](C)(C)C)OC([*])=O
- H2O (WATER; mnx:WATER), H2O, charge 0, SMILES [H]O[H]
EC numbers: 3.1.1.4 (phospholipase A2)

The same reaction in each source database:
- KEGG R01317 (phosphatidylcholine 2-acylhydrolase): Phosphatidylcholine + H2O <=> 1-Acyl-sn-glycero-3-phosphocholine + Arachidonate
